SKP1 (S-phase kinase-associated protein 1)
Signalling relations curated in SPIKE. Organism: Homo sapiens.

Member of: Siah1-sip E3 ligase (complex); SCF (complex); SCF-FBXL3 (complex); SCF-FBXO31 (complex); SCF-FBX4-aLpha-B Crystallin (complex); SCF-SKP2 (complex); SCF-beta-TrCP (complex)
Upstream: USP28 inhibits (-) the regulation of MYC by SCF by physical interaction, acting on SKP1 [Popov 2007, PMID 17873522]
Interacts with: DDX19B (IP) [PMID 16169070]; PPP1CA (Y2H) [PMID 17145710, 17274640]; NFKBIB (Y2H) [PMID 14743216, 17145710]; FBXO25 (Y2H) [PMID 17145710]; FBXO34 (IP) [PMID 16169070]; FBXW8 (Y2H) [PMID 17145710]; YBX1 (IP) [PMID 16797541]; FBXO11 (Y2H) [PMID 17145710]; FBXL7 (Y2H) [PMID 17145710]; MYC (IP) [PMID 16376880]; BTRC (IP) [PMID 9660940, 10023660, 16189514, 19159283]; NFKBIE (Y2H) [PMID 14743216, 17145710]; FBXW5 (Y2H) [PMID 17145710]; FBXO7 (IP) [PMID 10531035, 16189514]; FBXO5 (IP) [PMID 16189514, 17380122]; CTNNB1 (Y2H) [PMID 17145710]; NFKB2 (Y2H) [PMID 14743216, 17145710]; FBXL2 (IP) [PMID 16189514, 19159283]; FBXW11 (Y2H) [PMID 10644755, 17145710, 19159283]; FBH1 (IP) [PMID 16189514]; FBXL8 [PMID 19159283]; SIAH1 (IP) [PMID 16713569]; CDKN1A (IP) [PMID 16376880]; FBXO4 (Y2H) [PMID 10531035, 17145710, 17353931]; FBXL3 [PMID 10531035]
Interacts with: FBXO41 (Y2H) [PMID 17145710]; CDCA3 (IP) [PMID 16189514, 19159283]; RBX1 (IP) [PMID 11961546, 16189514]; FBXO2 (Y2H) [PMID 17494702]; FBXW2 (IP) [PMID 10531035, 15070733, 16189514]; FBXO33 (IP) [PMID 16797541]; FBXW7 (Y2H) [PMID 11585921, 15070733, 17145710]; FBXO46 [PMID 19159283]; FBXO32 (IP) [PMID 16189514]; FBXL5 (IP) [PMID 16189514]; PPP1CC (Y2H) [PMID 17145710]; CKS1B (Y2H) [PMID 17145710]; CACYBP (IP) [PMID 11389839, 16189514]; FBXL6 (IP) [PMID 15070733]; CUL1 (IP) [PMID 11961546, 16189514]; FBXO44 [PMID 19159283]; KDM2A (Y2H) [PMID 15070733, 17145710]; NFKBIA (Y2H) [PMID 14743216, 17145710]; SKP2 (IP) [PMID 11099048, 16189514]; SKP1 [PMID 11961546]; SKP1 [PMID 11961546]